Tnfrsf1a (MGI:MGI:1314884)
Organism: Mus musculus
Type: Gene Ontology causal activity model

Annotated activities:
- Tnfrsf1a acts causally upstream of or within intrinsic apoptotic signaling pathway in response to DNA damage (occurs in fibroblast) [mutant phenotype: PMID 17242187]
- Tnfrsf1a acts causally upstream of or within regulation of tumor necrosis factor-mediated signaling pathway [genetic interaction: PMID 25220458]
- Tnfrsf1a acts causally upstream of or within cytokine-mediated signaling pathway (occurs in macrophage) [mutant phenotype: PMID 11588035]
- Tnfrsf1a acts causally upstream of or within positive regulation of transcription by RNA polymerase II [mutant phenotype: PMID 11588035]
- Tnfrsf1a acts causally upstream of or within cell surface receptor signaling pathway [mutant phenotype: PMID 9551933]
- Tnfrsf1a acts causally upstream of or within defense response [mutant phenotype: PMID 8387893]
- Tnfrsf1a acts causally upstream of or within defense response to bacterium [mutant phenotype: PMID 9324362]
- Tnfrsf1a acts causally upstream of or within positive regulation of inflammatory response (occurs in keratinocyte) [mutant phenotype: PMID 24211183]
- Tnfrsf1a acts causally upstream of or within positive regulation of inflammatory response [mutant phenotype: PMID 11588035]
- Tnfrsf1a acts causally upstream of or within inflammatory response [mutant phenotype: PMID 9551933]
- Tnfrsf1a acts causally upstream of or within prostaglandin metabolic process [author statement supported by traceable reference: PMID 8387893]
- Tnfrsf1a has protein binding; input Optn [physical interaction: PMID 17702576]
- Tnfrsf1a has protein binding; input Ikbkg [physical interaction: PMID 17702576]
- Tnfrsf1a has protein binding; input Ripk1 [physical interaction: PMID 17702576]
- Tnfrsf1a has protein binding; input Rfk [physical interaction: PMID 19641494]
- Tnfrsf1a has tumor necrosis factor receptor activity; occurs in macrophage [mutant phenotype: PMID 11588035]
- Tnfrsf1a has tumor necrosis factor receptor activity [author statement supported by traceable reference: PMID 9843922]
Other statements:
- Tnfrsf1a (located in plasma membrane) [author statement supported by traceable reference: PMID 9551933]
- Tnfrsf1a (part of signaling receptor complex) [sequence orthology: PMID 23382219]